A drug

[Properties]
- Formula: C14H13N8O4S3. Na
- Exact mass: 476.0120
- Mol weight: 476.50

[Efficacy]
- Antibacterial, Cell wall biosynthesis inhibitor

[Diseases]
- Bacterial endocarditis

[Targets]
- penicillin binding protein

[Pathways of the targets]
- Peptidoglycan biosynthesis (ko00550)

[Class]
- Antibacterial
- DG01710  beta-Lactam antibiotic
- DG01714  Cephalosporin skeleton group
- DG01488  Cephem
- DG01774  First-generation cephalosporin

This drug is Cefazolin sodium (JP19/USP).
KEGG drug D00905
Also called: Ancef (TN)

[Products]
- CEFAZOLIN (A-S Medication Solutions), CEFAZOLIN (Apotex Corp.), CEFAZOLIN (Apotex Corp.), CEFAZOLIN (General Injectables & Vaccines), CEFAZOLIN (General Injectables & Vaccines), CEFAZOLIN (General Injectables and Vaccines), CEFAZOLIN (General Injectables and Vaccines), CEFAZOLIN (Hospira), CEFAZOLIN (Medical Purchasing Solutions), CEFAZOLIN (Medical Purchasing Solutions), CEFAZOLIN (Qilu Pharmaceutical), CEFAZOLIN (Sandoz GmbH), CEFAZOLIN (Sandoz), CEFAZOLIN (Sandoz), CEFAZOLIN (WG Critical Care), CEFAZOLIN (WG Critical Care), CEFAZOLIN (WG Critical Care), CEFAZOLIN (West-Ward Pharmaceuticals Corp), CEFAZOLIN (West-Ward Pharmaceuticals Corp), CEFAZOLIN (West-Ward Pharmaceuticals Corp), CEFAZOLIN (West-Ward Pharmaceuticals Corp), CEFAZOLIN (Baxter Healthcare Corporation), CEFAZOLIN (Fresenius Kabi USA), CEFAZOLIN (Fresenius Kabi USA), CEFAZOLIN (Sagent Pharmaceuticals), CEFAZOLIN (Sagent Pharmaceuticals), CEFAZOLIN (Sagent Pharmaceuticals), CEFAZOLIN (Sagent Pharmaceuticals), CEFAZOLIN (Samson Medical Technologies)

[Classification]
- Anatomical Therapeutic Chemical (ATC) classification > J ANTIINFECTIVES FOR SYSTEMIC USE > J01 ANTIBACTERIALS FOR SYSTEMIC USE > J01D OTHER BETA-LACTAM ANTIBACTERIALS > J01DB First-generation cephalosporins > J01DB04 Cefazolin
- USP drug classification > Antibacterials > Beta-lactam, Cephalosporins > Cefazolin
- Therapeutic category of drugs in Japan > 6  Agents against pathologic organisms and parasites > 61  Antibiotics > 613  Acting mainly on gram-positive and gram-negative bacteria > 6132  Cephem antibioitics
- Drug groups > Antibacterial > DG01710  beta-Lactam antibiotic > DG01714  Cephalosporin skeleton group > DG01488  Cephem > DG00550  Cefazolin
- Drug groups > Antibacterial > DG01774  First-generation cephalosporin > DG00550  Cefazolin
- Drug classes > Antibacterial > DG01488  Cephem
- Antimicrobials > Antibacterials > Cell wall biosynthesis inhibitor, beta-lactam > First-generation cephalosporin
- Drugs listed in the Japanese Pharmacopoeia > Chemicals

[Comment]
- Same as: C08098
- Therapeutic category: 6132
- ATC code: J01DB04
- Chemical structure group: DG00550
- Product (DG00550): D00905<JP/US> D02226<JP>

[Cross-references]
- CAS: 27164-46-1
- PubChem: 7847969
- ChEBI: 3483
- LigandBox: D00905
- J-GLOBAL: J9.885J
